Caption: Full cell reaction pathway for direct acetamide electrosynthesis based on tandem reaction at the cathode (electrochemical + chemical) and anode (electrochemical). The left schematic shows the difference between reported pathways utilizing only anode or cathode and our full-cell reaction pathway
Paper: Coupling nitrate electrochemical reduction and nitrite oxidation of ethanol for acetamide synthesis. Qikun Hu, et al. Nat Commun. 2026;17(NA). PMC12873419, F1
Pathway figure: Schematic illustration
